Reaction: H2O2 + Guaiacol <-> 2 H2O + Tetraguaiacol (SABIO-RK)

Bjerkandera adusta: versatile peroxidase (EC 1.11.1.16).
  - H2O2 + Guaiacol => H2O + Tetraguaiacol; rate law Michaelis-Menten; pH 3.5; Vmax 8.333e-05 mol s^-1 g^-1, concentration(H2O2) 0.0001 M, Km(Guaiacol) 6.7e-05 M
Lupinus albus: peroxidase (EC 1.11.1.7). Source: A biochemical and molecular characterization of LEP1, an extensin peroxidase from lupin (PMID 12882982).
  - H2O2 + Guaiacol => Tetraguaiacol + H2O; tissue leaf; pH 5, 25 °C; Km(Guaiacol) 0.0102 M, Vmax 58.83 mol s^-1 g^-1, concentration(H2O2) 0.005 M
  - H2O2 + Guaiacol => Tetraguaiacol + H2O; tissue leaf; pH 5, 25 °C; Vmax 22 mol s^-1 g^-1, concentration(Guaiacol) 0.02 M, Km(H2O2) 0.00094 M
Pleurotus eryngii: versatile peroxidase (EC 1.11.1.16), vpl2 (O94753). Source: A study on reducing substrates of manganese-oxidizing peroxidases from Pleurotus eryngii and Bjerkandera adusta (PMID 9654123).
  - H2O2 + Guaiacol => Tetraguaiacol + H2O; rate law Michaelis-Menten; pH 3.5; Km(Guaiacol) 9.2e-05 M, concentration(H2O2) 0.0001 M, Vmax 0.0001167 mol s^-1 g^-1